dlx4b (ZFIN:ZDB-GENE-990415-50)
Organism: Danio rerio
Type: Gene Ontology causal activity model

Annotated activities:
- dlx4b acts causally upstream of or within otic vesicle formation [genetic interaction: PMID 15188428]
- dlx4b acts causally upstream of or within olfactory placode formation [genetic interaction: PMID 12070088]
- dlx4b acts causally upstream of or within trigeminal nerve development [genetic interaction: PMID 15581883]
- dlx4b acts causally upstream of or within endocrine system development [genetic interaction: PMID 15728669]
- dlx4b acts causally upstream of or within auditory receptor cell fate specification [genetic interaction: PMID 23571216]
- dlx4b acts causally upstream of or within neuron development [genetic interaction: PMID 15581883]
- dlx4b acts causally upstream of or within lens fiber cell differentiation [genetic interaction: PMID 15728669]
- dlx4b acts causally upstream of or within otic vesicle morphogenesis [genetic interaction: PMID 28751305]
- dlx4b acts causally upstream of or within otic placode formation [genetic interaction: PMID 12070088]
- dlx4b acts causally upstream of or within embryonic viscerocranium morphogenesis [genetic interaction: PMID 20573696]
- dlx4b acts causally upstream of or within inner ear receptor cell development [genetic interaction: PMID 28751305]
- dlx4b acts causally upstream of or within camera-type eye development [genetic interaction: PMID 15728669]